RHOC: pathway-derived functional interactions
Reactome functional interaction network. Organism: Homo sapiens.

- RHOC acts on [catalysis] LIMK1, MYH10, MYH11, MYH14, MYH9, MYL12B, MYL6, MYL9.
- RHOC acts on and is inhibited (-) by [activation, inhibition, same complex, shared input] ROCK1.
- RHOC acts on and is inhibited (-) by [catalysis, inhibition] PPP1CB, PPP1R12A, PPP1R12B.
- RHOC is acted on by [activation, catalysis] GNA13.
- RHOC is acted on by [activation] PTP4A1, PTP4A3.
- RHOC is acted on by [catalysis] ABR, AKAP13, ARHGAP1, ARHGAP18, ARHGAP26, ARHGAP5, ARHGEF1, ARHGEF10, ARHGEF10L, ARHGEF11, ARHGEF12, ARHGEF16, ARHGEF17, ARHGEF18, ARHGEF19, ARHGEF2, ARHGEF25, ARHGEF26, ARHGEF28, ARHGEF3, ARHGEF4, ARHGEF40, ARHGEF5, ARHGEF6, ARHGEF7, ARHGEF9, DLC1, ECT2, ERBB2, FGD1, FGD2, FGD3, FGD4, ITSN1, KALRN, MCF2, MCF2L, MYO9B, NET1, NGEF, OBSCN, PLEKHG2, PLEKHG5, PLXNB1, PREX1, RACGAP1, RASGRF2, RND1, SEMA4D, SOS1, SOS2, STARD13, TIAM1, TIAM2, TRIO, VAV1, VAV2, VAV3.
- RHOC is acted on by [expression control] ESR1.
- RHOC is functionally linked, without direction, to [same complex, shared input] ACTB, ACTG1, ARHGDIA, DAAM1, DIAPH1, DLG4, FMNL2, FMNL3, IQGAP1, KIF14, PDPK1, PKN1, PKN2, PKN3, PRC1, RTKN.
- RHOC is inhibited by (-) [inhibition, same complex, shared input] CIT, ROCK2.
- RHOC is inhibited by (-) [inhibition] CDKN1B.